# MIM mitochondrial import complex
Organism: Saccharomyces cerevisiae S288C
Complex Portal accession: CPX-2281

Major translocase complex which orchestrates the insertion of precursors of multi-spanning alpha-helical proteins, both N-terminal (signal-anchored) or C-terminal (tail-anchored) anchored, into the mitochondrial outer membrane. Accept precursor proteins from the TOM70 receptor in the TOM40 mitochondrial outer membrane translocase core complex (CPX-474) and also inserts single-spanning proteins that are imported in a Tom70-independent manner.

Properties: Consists of multiple copies of MIM1 and one or two copies of MIM2.

Gene Ontology: protein insertion into mitochondrial outer membrane (GO:0045040); MIM complex (GO:0140595)

Components:
MIM1 (Mitochondrial import protein 1, UniProt Q08176)
MIM2 (Mitochondrial import protein 2, UniProt Q3E798)

Evidence: physical interaction evidence used in manual assertion (ECO:0000353); intact:EBI-64092729
References: PMID 22467864, PMID 32348752